Protein: CHFR (checkpoint with forkhead and ring finger domains)
Organism: Homo sapiens
Source: PhosphoSitePlus regulatory sites
Protein type: EC 6.3.2.-; EC 6.3.2.19; Ligase; UBIQUITIN LIGASE; Ubiquitin conjugating system; Ubiquitin ligase
UniProt: Q96EP1

Modified sites with a known effect (3):
- K384 ubiquitylation: QSMDARNkITQDMLQ | function: protein degradation | process: cell cycle regulation | note: auto-ubiquitylation and CHFR degradation regulate the G2/M transition | PMID 21768102
- K393 ubiquitylation: TQDMLQPkVRRSFSD | function: protein degradation | process: cell cycle regulation | note: auto-ubiquitylation and CHFR degradation regulate the G2/M transition | PMID 21768102
- K663 sumoylation: ICEQTRFkN______ | function: protein degradation | process: cell growth, induced | PMID 23131550
